1-Hydroxypyrene <=> 1-Pyrenylsulfate
KEGG reaction R09181

Equation:
1-Hydroxypyrene <=> 1-Pyrenylsulfate

Compounds:
- 1-Hydroxypyrene (C14519, C16H10O)
- 1-Pyrenylsulfate (C18269, C16H10O4S)

Substrate-product pairs:
- 1-Hydroxypyrene / 1-Pyrenylsulfate (RC00128)

Pathways:
- Polycyclic aromatic hydrocarbon degradation (map00624)
- Microbial metabolism in diverse environments (map01120)

Enzymes:
- (EC 2.8.2.-)

Comment:
- 1-hydroxypyrene sulfotransferase
